fad (ZFIN:ZDB-GENE-070117-2049)
GO-CAM causal activity model. Organism: Danio rerio.

Annotated activities:
- ZDB-GENE-070117-2049 acts causally upstream of or within melanosome localization [PMID 17003448]
- ZDB-GENE-070117-2049 acts causally upstream of or within retinal cone cell development [PMID 17003448]
- ZDB-GENE-070117-2049 acts causally upstream of or within eye pigmentation [PMID 17003448]
- ZDB-GENE-070117-2049 acts causally upstream of or within eye photoreceptor cell development [PMID 17003448]
- ZDB-GENE-070117-2049 acts causally upstream of or within retinal rod cell development [PMID 17003448]
- ZDB-GENE-070117-2049 acts causally upstream of or within developmental pigmentation [PMID 9007256]